Data on one enzyme class from the literature (BRENDA)
Reaction: 3 Malonyl-CoA +

Beerhues, L. Benzophenone synthase from cultured cells of Centaurium erythraea (1996), FEBS Lett., 383, 264-266.
Organisms: Centaurium erythraea
Natural substrates and products: Malonyl-CoA + 3-hydroxybenzoyl-CoA -> ? (central step in xanthone biosynthesis)
Substrates and products: 2 malonyl-CoA + benzoyl-CoA -> 3 CoA + 2,4,6-trihydroxybenzophenone + 2 CO2 (44% of the activity with 3-hydroxybenzoyl-CoA); 3 malonyl-CoA + 3-hydroxybenzoyl-CoA -> 4 CoA + 2,3',4,6-tetrahydroxybenzophenone + 3 CO2
Source tissue: cell culture
pH optimum: 7.5
pH range: 6-8 (pH 6.0: about 20% of maximal activity, pH 8.0: about 45% of maximal activity)
Temperature optimum: 40-45 °C
Temperature range: 25-55 °C (about 55% of maximal activity, 5°C: about 30% of maximal activity)

Schmidt, W.; Beerhues, L. Alternative pathways of xanthone biosynthesis in cell cultures of Hypericum androsaemum (1997), FEBS Lett., 420, 143-146.
Organisms: Hypericum androsaemum
Substrates and products: 2 malonyl-CoA + benzoyl-CoA -> 3 CoA + 2,4,6-trihydroxybenzophenone + 2 CO2; 3 malonyl-CoA + 3-hydroxybenzoyl-CoA -> 4 CoA + 2,3',4,6-tetrahydroxybenzophenone + 3 CO2 (49% of the activity with benzyol-CoA); Malonyl-CoA + 4-hydroxybenzoyl-CoA -> ? (5% of the activity with benzoyl-CoA)
pH optimum: 7
Temperature optimum: 35 °C

Liu, B.; Falkenstein-Paul, H.; Schmidt, W.; Beerhues, L. Benzophenone synthase and chalcone synthase from Hypericum androsaemum cell cultures: cDNA cloning, functional expression, and site-directed mutagenesis of two polyketide synthases (2003), Plant J., 34, 847-855.
Organisms: Hypericum androsaemum
Reaction and mechanism: 3 Malonyl-CoA + 3-hydroxybenzoyl-CoA = 4 CoA + 2,3',4,6-tetrahydroxybenzophenone + 3 CO2 (reaction mechanism, multiple decarboxylative condensation with malonyl-CoA followed by cyclization and aromatization of the inter,ediate tetraketide)
Natural substrates and products: benzoyl-CoA + 3 malonyl-CoA -> 2,4,6-trihydroxybenzophenone + 4 CoA + 3 CO2 (stepwise condensation, polyketid synthesis, benzoic acid biosynthetic pathway overview, the 3'-hydroxylation is catalyzed by a cytochrome P450 monooxygenase in Hypericum androsaemum); benzoyl-CoA is a minor starter molecule of polyketid synthesis for PKS in other plants, phylogenetic analysis
Substrates and products: 3-hydroxybenzoyl-CoA + 3 malonyl-CoA -> 2,3',4,6-tetrahydroxybenzophenone + 4 CoA + 3 CO2 (low activity, stepwise condensation); 4-hydroxybenzoyl-CoA + 3 malonyl-CoA -> 2,4,4',6-trihydroxybenzophenone + 4 CoA + 3 CO2 (very low activity, stepwise condensation); benzoyl-CoA + 3 malonyl-CoA -> 2,4,6-trihydroxybenzophenone + 4 CoA + 3 CO2 (preferred substrate, stepwise condensation); no activity with activated cinnamic acids as starter compounds, e.g. 2-hydroxybenzoyl-CoA, 4-coumaroyl-CoA, 3-coumaroyl-CoA, 2-coumaroyl-CoA, cinnamoyl-CoA, caffeoyl-CoA, and feruloyl-CoA, no activity with acetyl-CoA, substrate specificity, overview; N-methylanthraniloyl-CoA + malonyl-CoA -> ? + CoA + CO2 (low activity, stepwise condensation)
Activators (+): DTT (required for maximum activity, without DTT the enzyme shows 40% of maximal activity)
KM: 0.0057 mM for benzoyl-CoA (pH 7.0, 35°C, recombinant enzyme); 0.0231 mM for malonyl-CoA (pH 7.0, 35°C, recombinant enzyme)
kcat: 9.66 s-1 for benzoyl-CoA (pH 7.0, 35°C, recombinant enzyme)
Source tissue: cell culture
Subunits: dimer (2 * 42800, recombinant enzyme, SDS-PAGE)
Molecular weight: 42800 Da (2 * 42800, recombinant enzyme, SDS-PAGE)
pH optimum: 6.5-7
Temperature optimum: 35 °C
Cloning: construction of cDNA library, DNA and amino acid sequence determination and analysis, functional overexpression of wild-type enzyme and expression of mutant enzymes in Escherichia coli strain BL21(DE3) as GST fusion protein
Purification: DNA sequence determination and analysis, phylogenetic analysis, recombinant GST-tagged wild-type and mutant enzymes from Escherichia coli strain BL21(DE3), GST-tag is cleaved of by factor Xa

Klingauf, P.; Beuerle, T.; Mellenthin, A.; El-Moghazy, S.A.; Boubakir, Z.; Beerhues, L. Biosynthesis of the hyperforin skeleton in Hypericum calycinum cell cultures (2005), Phytochemistry, 66, 139-145.
Organisms: Hypericum calycinum
Purification: separation of benzophenone synthase, isobutyrophenone synthase, and chalcone synthase activities

Klundt, T.; Bocola, M.; Luetge, M.; Beuerle, T.; Liu, B.; Beerhues, L. A single amino acid substitution converts benzophenone synthase into phenylpyrone synthase (2009), J. Biol. Chem., 284, 30957-30964.
Organisms: Hypericum androsaemum
Substrates and products: 2 malonyl-CoA + benzoyl-CoA -> 3 CoA + 2,4,6-trihydroxybenzophenone + 2 CO2 (relative activity: 100%, wildtype benzophenone synthase forms 2,4,6-trihydroxybenzophenone as a major product when incubated with benzoyl-CoA and malonyl-CoA, along with small amounts of 6-phenyl-4-hydroxy-2-pyrone); 3 malonyl-CoA + 3-hydroxybenzoyl-CoA -> 4 CoA + 2,3',4,6-tetrahydroxybenzophenone + 3 CO2 (relative activity: 57%); 3 malonyl-CoA + benzoyl-CoA -> 4 CoA + 6-phenyl-4-hydroxy-2-pyrone + 3 CO2 (relative activity: 100%, wildtype benzophenone synthase forms 2,4,6-trihydroxybenzophenone as a major product when incubated with benzoyl-CoA and malonyl-CoA, along with small amounts of 6-phenyl-4-hydroxy-2-pyrone)
KM: 0.001 mM for benzoyl-CoA (mutant T135L); 0.0086 mM for benzoyl-CoA (wild-type); 0.0087 mM for malonyl-CoA (mutant T135L); 0.031 mM for malonyl-CoA (wild-type)
kcat: 0.00685 s-1 for benzoyl-CoA (mutant T135L); 0.055 s-1 for benzoyl-CoA (wild-type)
kcat/KM: 6.414 mM-1 s-1 for benzoyl-CoA (wild-type); 6.833 mM-1 s-1 for benzoyl-CoA (mutant T135L)
Variants: T135A (inactive enzyme); T135F (mutant functionally resemble the wild-type enzyme, albeit with reduced catalytic activities); T135G (inactive enzyme); T135I (inactive enzyme); T135L (a point mutation in the active site cavity transforms benzophenone synthase into a functional phenylpyrone synthase (PPS). The dramatic change in both substrate and product specificities of benzophenone synthase is rationalized by homology modeling. The mutation may open a new pocket that accommodates the phenyl moiety of the triketide intermediate but limits polyketide elongation to two reactions, resulting in phenylpyrone formation. kcat (substrate: benzoyl-CoA): 0.0086/sec, Km (benzoyl-CoA): 0.001 mM, Km (malonyl-CoA): 8.7 mM. In contrast to the wild-type enzyme, the T135L mutant forms phenylpyrone as a major product and only traces of 2,4,6-trihydroxybenzophenone when incubated with benzoyl-CoA and malonyl-CoA. T135L mutant is almost inactive with 3-hydroxybenzoyl-CoA); T135N (inactive enzyme); T135S (mutant functionally resemble the wild-type enzyme, albeit with reduced catalytic activities); T135V (inactive enzyme); T135Y (inactive enzyme)
Molecular weight: 43000 Da (SDS-PAGE, molecular weight of mutant T135L)
pH optimum: 7 (assay at); 7.5 (optimal pH)
Temperature optimum: 30 °C (assay at)
Temperature range: 35-40 °C (optimal temperature)
Cloning: wild-type benzophenone synthase and enzyme mutants are heterologously expressed as N-terminally His6-tagged proteins in Escherichia coli
Purification: purified on a nickel-nitrilotriacetic acid affinity matrix

Beerhues, L.; Liu, B. Biosynthesis of biphenyls and benzophenones-evolution of benzoic acid-specific type III polyketide synthases in plants (2009), Phytochemistry, 70, 1719-1727.
Organisms: Centaurium erythraea, Hypericum androsaemum
Substrates and products: 2 malonyl-CoA + benzoyl-CoA -> 3 CoA + 2,4,6-trihydroxybenzophenone + 2 CO2 (enzyme is inactive with CoA-linked cinnamic acids) [Hypericum androsaemum]; 3 malonyl-CoA + 3-hydroxybenzoyl-CoA -> 4 CoA + 2,3',4,6-tetrahydroxybenzophenone + 3 CO2 (3-hydroxybenzoyl-CoA is the preferred substrate) [Centaurium erythraea]
KM: 0.0086 mM for benzoyl-CoA [Hypericum androsaemum]
kcat: 0.055 s-1 for benzoyl-CoA [Hypericum androsaemum]
kcat/KM: 6.414 mM-1 s-1 for benzoyl-CoA [Hypericum androsaemum]
Source tissue: cell culture [Centaurium erythraea]
Molecular weight: 42800 Da [Hypericum androsaemum]
pH range: 6.5-7 [Hypericum androsaemum]
Temperature optimum: 35 °C [Hypericum androsaemum]
Cloning: expressed in Escherichia coli [Hypericum androsaemum]; two cDNAs are isolated and heterologously expressed but both enzymes are inactive [Centaurium erythraea]

Nualkaew, N.; Morita, H.; Shimokawa, Y.; Kinjo, K.; Kushiro, T.; De-Eknamkul, W.; Ebizuka, Y.; Abe, I. Benzophenone synthase from Garcinia mangostana L. pericarps (2012), Phytochemistry, 77, 60-69.
Organisms: Garcinia mangostana
Substrates and products: 2 malonyl-CoA + 4-coumaroyl-CoA -> 3 CoA + 4-hydroxy-6-[(E)-2-(4-hydroxyphenyl)ethenyl]-2H-pyran-2-one + 2 CO2; 3 malonyl-CoA + acetyl-CoA -> 4 CoA + 4-hydroxy-6-methyl-2H-pyran-2-one + 3 CO2; 3 malonyl-CoA + benzoyl-CoA -> 4 CoA + 2,4,6-trihydroxybenzophenone + 4-hydroxy-6-(2-oxo-2-phenylethyl)-2H-pyran-2-one + 4-hydroxy-6-phenyl-2H-pyran-2-one + 3 CO2 (product: the recombinant enzyme produces 2,4,6-trihydroxybenzophenone as the predominant product with benzoyl CoA as substrate but also lactones of tetraketide and triketide type); 3 malonyl-CoA + cinnamoyl-CoA -> 4 CoA + 4-hydroxy-6-[(E)-2-phenylethenyl]-2H-pyran-2-one + 3 CO2; 3 malonyl-CoA + hexanoyl-CoA -> 4 CoA + 4-hydroxy-6-pentyl-2H-pyran-2-one + 5-hexanoyl-4-hydroxy-6-methyl-2H-pyran-2-one + 3 CO2; 3 malonyl-CoA + phenylacetyl-CoA -> 4 CoA + 4-hydroxy-6-(2-oxo-3-phenylpropyl)-2H-pyran-2-one + 6-benzyl-4-hydroxy-2H-pyran-2-one + 2-phenyl-1-(2,4,6-trihydroxyphenyl)ethanone + 3 CO2; 3 malonyl-CoA + salicyl-CoA -> 4 CoA + 4-hydroxy-2H-chromen-2-one + 3 CO2; 4 malonyl-CoA -> 4 CoA + 4-hydroxy-6-methyl-2H-pyran-2-one + 3 CO2; with acetyl CoA or malonyl CoA as a starter substrate, the enzyme only produces a triacetic lactone of triketide lactone type, with phenylacetyl-Coa also lactones of tetraketide and triketide type, and with hexanoyl-CoA phloroglucinol and triketide type lactones, substrate specificity, overview
KM: 0.00963 mM for benzoyl-CoA (pH 7.0, 30°C, recombinant His-tagged BPS); 0.01638 mM for malonyl-CoA (pH 7.0, 30°C, recombinant His-tagged BPS)
kcat: 0.049 s-1 for benzoyl-CoA (pH 7.0, 30°C, recombinant His-tagged BPS); 0.058 s-1 for malonyl-CoA (pH 7.0, 30°C, recombinant His-tagged BPS)
Function: evolution (Garcinia mangostana BPS is an enzyme in the family of type III polyketide synthases and shows an amino acid sequence identity of 77-78% with other plant BPSs belonging to the same family (Clusiaceae). The three BPSs from the xanthone-rich Clusiaceae plants, Garcinia mangostana, Hypericum androsaemum, and Hypericum perforatum, suggest a close evolutionary relationship among these enzymes); the catalytic triad is formed by Cys164, His303, and Asn336
Source tissue: pericarp (expression of GmBPS in fruit pericarp from an early stage)
Variants: A257G (site-directed mutagenesis, the mutant shows an altered product pattern compared to the wild-type enzyme); G339S (site-directed mutagenesis, the mutant shows an altered product pattern compared to the wild-type enzyme); G339V (site-directed mutagenesis, the mutant shows an altered product pattern compared to the wild-type enzyme); T133L (site-directed mutagenesis, the mutant shows an altered product pattern compared to the wild-type enzyme)
Subunits: dimer (2 * 44000, His-tagged enzyme, SDS-PAGE; 2 * 45618, His-tagged enzyme, sequence calculation)
Molecular weight: 44000 Da (2 * 44000, His-tagged enzyme, SDS-PAGE; 2 * 45618, His-tagged enzyme, sequence calculation); 45618 Da (2 * 44000, His-tagged enzyme, SDS-PAGE; 2 * 45618, His-tagged enzyme, sequence calculation); 88000 Da (His-tagged enzyme, gel filtration)
pH optimum: 6.5-7 (recombinant His-tagged BPS)
Temperature optimum: 30 °C (recombinant His-tagged BPS)
pI: 5.97 (sequence calculation)
Cloning: DNA and amino acid sequence determination and analysis, sequence comparison and phylogenetic tree, expression of C-terminally His-tagged BPS in Escherichia coli
Purification: recombinant C-terminally His-tagged BPS from Escherichia coli

Enzyme: EC 2.3.1.151: 2,3',4,6-tetrahydroxybenzophenone synthase.
Synonyms: 2,3',4,6-Tetrahydroxybenzophenone synthase, benzophenone synthase, BPS, More, Synthase, benzophenone
MetaCyc pathways: 4-hydroxycoumarin and dicoumarol biosynthesis; 6-methoxymellein biosynthesis; hyperxanthone E biosynthesis; resveratrol biosynthesis; tetrahydroxyxanthone biosynthesis (from 3-hydroxybenzoate); tetrahydroxyxanthone biosynthesis (from benzoate)
BRENDA pathways: benzoyl-CoA degradation
Liu 2003, Names used: BPS; enzyme belongs to the plant polyketid synthase superfamily, i.e. type III PKSs
Klundt 2009, Names used: benzophenone synthase; BPS
Beerhues 2009, Names used: benzophenone synthase [Centaurium erythraea, Hypericum androsaemum]; BPS [Centaurium erythraea, Hypericum androsaemum]
Nualkaew 2012, Protein: BPS (L7NCQ3)
Nualkaew 2012, Names used: BPS